Automatic matches of the figure's words to Homo sapiens gene names (unchecked): PANX1, CGAS, BAX, GSDME, IL1B
Automatic matches of the figure's words to Mus musculus gene names (unchecked): Panx1, Cgas, Bax, Gsdme

Caption: MOMP-induced signaling activation in tumor cells. MOMP-dependent release of factors to cytosol engages various signaling pathways. 1. Cyto-c release leads to apoptotic caspase activation and subsequent apoptosis onset. 2. MOMP-induced mtDNA release activates the cGAS-STING pathway resulting in a pro-inflammatory secretory phenotype when apoptotic caspases are inhibited 3. Release of SMAC like molecules during MOMP promotes NF-κB activation. MOMP-induced TNFα can promote necroptosis in a context of caspase inhibition. 4. Caspase-mediated opening of pannexin-1 channels at the plasma membrane facilitate the release of a select subset of metabolites. 5. Pyroptosis-induced gasdermin D (GSDME) cleavage triggers mitochondrial metabolic dysfunctions and subsequent ROS accumulation that in turn promotes MOMP-dependent apoptosis.
Paper: Targeting of BCL-2 Family Members during Anticancer Treatment: A Necessary Compromise between Individual Cell and Ecosystemic Responses?. Sophie Barillé-Nion, et al. Biomolecules. 2020 Aug;10(8):1109. PMC7464802, F3
Pathway figure: MOMP-induced signaling activation in tumor cells
